teichoic acid cholinephosphotransferase
KEGG ortholog K25654
Symbol: licD2
EC: 2.7.8.-

## Reactions catalysed
CDP-choline + G13200 <=> CMP + G13201 (R12822)

## Pathways
Teichoic acid biosynthesis (map00552)

## Cross-references
COG: COG3475

## References
Zhang JR et al. Pneumococcal licD2 gene is involved in phosphorylcholine metabolism. Mol Microbiol 31:1477-88 (1999) PMID:10200966
